Type: complex
Organism: Homo sapiens

Curated causal relations that act on it:
1. SLC30A3 (Probable proton-coupled zinc antiporter SLC30A3) is a component of [this complex].
  Evidence (PMID 29048339; Homo sapiens): ZNT transporters function as zinc/proton exchangers [19,20], and can form homodimers or heterodimers. This review outlines the functions of ZNT and ZIP transporters in the regulation and function of secretory pathways, in particular, the early secretory pathway, focusing on several recent aspects of the molecular processes underlying the ER stress response, as well as the activation of zinc-requiring ectoenzymes. Zinc transporters also play important roles in secretory granules/vesicles that contain high amounts of zinc, such as insulin granules, synaptic vesicles, and secretory vesicles involved in milk secretion
2. SLC30A4 (Probable proton-coupled zinc antiporter SLC30A4) is a component of [this complex].
  Evidence (PMID 29048339; Homo sapiens): ZNT transporters function as zinc/proton exchangers [19,20], and can form homodimers or heterodimers. This review outlines the functions of ZNT and ZIP transporters in the regulation and function of secretory pathways, in particular, the early secretory pathway, focusing on several recent aspects of the molecular processes underlying the ER stress response, as well as the activation of zinc-requiring ectoenzymes. Zinc transporters also play important roles in secretory granules/vesicles that contain high amounts of zinc, such as insulin granules, synaptic vesicles, and secretory vesicles involved in milk secretion

Regulated entity: ZNT3-ZNT4 proton-coupled zinc antiporter complex
Identifier: SIGNOR-C689
Members: SLC30A4, SLC30A3